Organism: Rhodococcus jostii (strain RHA1)

Sub-pathway: biotin from 7,8-diaminononanoate
Step 1 of 2: ATP-dependent dethiobiotin synthetase BioD, gene bioD (RHA1_ro01053), UniProt Q0SHV6, EC 6.3.3.3
  (7R,8S)-7,8-diammoniononanoate + CO2 + ATP = (4R,5S)-dethiobiotin + ADP + phosphate + 3 H(+) [RHEA:15805]
  Cofactors: Mg(2+)
  Location: Cytoplasm
  Evidence for the pathway: by sequence model
Step 2 of 2: Biotin synthase, gene bioB (RHA1_ro01043), UniProt Q0SHW6, EC 2.8.1.6
  (4R,5S)-dethiobiotin + (sulfur carrier)-SH + 2 reduced [2Fe-2S]-[ferredoxin] + 2 S-adenosyl-L-methionine = (sulfur carrier)-H + biotin + 2 5'-deoxyadenosine + 2 L-methionine + 2 oxidized [2Fe-2S]-[ferredoxin] [RHEA:22060]
  Cofactors: [4Fe-4S] cluster, [2Fe-2S] cluster
  Function: Catalyzes the conversion of dethiobiotin (DTB) to biotin by the insertion of a sulfur atom into dethiobiotin via a radical-based mechanism.
  Evidence for the pathway: by sequence model

Pathway: biotin biosynthesis (cofactor biosynthesis) in Rhodococcus jostii (strain RHA1).
